Caption: A hypothetical scheme of the influence of ribosomal gene (RG) dosage in the genome of a non-carrier (green text and arrows) and a carrier (red text and arrows) of a monogenic autism mutation on the disease severity. The idea is that low RG copy numbers that lead to ribosome underabundance would attenuate the signs of monogenic autism caused by excessive protein production in the dendrites. (1) Without mutation, the copy number of ribosomal genes makes no difference. The cell produces such quantity of ribosomes and proteins as required for its functioning at the moment, via switching on and off the ribosomal DNA (rDNA) transcription according to demand. (2) A mutation resulting in hyper-activation of mTOR signaling pathway, provided that the cell has a sufficient quantity of ribosomal genes in the genome, leads to elevated rDNA transcription and hyper-activation of local (dendritic) translation resulting in overproduction of some proteins. The protein overproduction results in aberrant synapse morphology and defect LTD/LTP processes in the synaptic networks. Autism and (or) mental retardation develops. (3) I hypothesize here that formes frustes of the monogenic syndromes with safe intellect are only possible in case of the presence of a small number of copies of ribosomal genes in the genome. In that case, the ribosomal genes, despite hyperactivation, are unable to produce so much rRNA and, consequently, ribosomes, so that the local protein synthesis in dendrites would be measurably disturbed. Abbreviations: LTD/LTP—long-term depression/potentiation; RYK—receptor-like tyrosine kinase; mGLuR—metabotropic glutamate receptor; NR—N-methyl-d-aspartate receptor.
Paper: Individual Copy Number of Ribosomal Genes as a Factor of Mental Retardation and Autism Risk and Severity. Lev Porokhovnik. Cells. 2019 Oct;8(10):1151. PMC6830322, F2
Pathway figure: Hypothetical scheme of the influence of ribosomal gene (RG) dosage in the genome of a non-carrier (green text and arrows) and a carrier (red text and arrows) of a monogenic autism mutation on the disease severity
